MNXR131843: unspecific monooxygenase

Reaction: 1-Hydroxy bufuralol (MNXM164038) + NADP(+) (MNXM5) + H2O (WATER) = Bufuralol (MNXM44902) + O2 (MNXM735438) + NADPH (MNXM738702)
Not balanced or not checked.
EC numbers: 1.14.14.1 (unspecific monooxygenase); 1.14.14.25 (cholesterol 24-hydroxylase)

The same reaction in each source database:
- SABIO-RK 13206: H+ + NADPH + O2 + Bufuralol = H2O + NADP+ + 1-Hydroxy bufuralol
